# Glycerol-3-phosphate dehydrogenase [NAD+], cytoplasmic (gene GPD1, UniProt Q5EA88, BMDBP00931) (part 14 of 47)

Organism: Bos taurus

## Pathways
Cardiolipin Biosynthesis CL(22:5(4Z,7Z,10Z,13Z,16Z)/18:0/22:5(4Z,7Z,10Z,13Z,16Z)/22:5(7Z,10Z,13Z,16Z,19Z)) (SMP0080072); Cardiolipin Biosynthesis CL(22:5(4Z,7Z,10Z,13Z,16Z)/18:0/22:5(4Z,7Z,10Z,13Z,16Z)/22:6(4Z,7Z,10Z,13Z,16Z,19Z)) (SMP0080073); Cardiolipin Biosynthesis CL(22:5(4Z,7Z,10Z,13Z,16Z)/18:0/22:5(7Z,10Z,13Z,16Z,19Z)/16:0) (SMP0080074); Cardiolipin Biosynthesis CL(22:5(4Z,7Z,10Z,13Z,16Z)/18:0/22:5(7Z,10Z,13Z,16Z,19Z)/16:1(9Z)) (SMP0080075); Cardiolipin Biosynthesis CL(22:5(4Z,7Z,10Z,13Z,16Z)/18:0/22:5(7Z,10Z,13Z,16Z,19Z)/18:0) (SMP0080076); Cardiolipin Biosynthesis CL(22:5(4Z,7Z,10Z,13Z,16Z)/18:0/22:5(7Z,10Z,13Z,16Z,19Z)/18:1(11Z)) (SMP0080077); Cardiolipin Biosynthesis CL(22:5(4Z,7Z,10Z,13Z,16Z)/18:0/22:5(7Z,10Z,13Z,16Z,19Z)/18:1(9Z)) (SMP0080078); Cardiolipin Biosynthesis CL(22:5(4Z,7Z,10Z,13Z,16Z)/18:0/22:5(7Z,10Z,13Z,16Z,19Z)/18:2(9Z,12Z)) (SMP0080079); Cardiolipin Biosynthesis CL(22:5(4Z,7Z,10Z,13Z,16Z)/18:0/22:5(7Z,10Z,13Z,16Z,19Z)/20:4(5Z,8Z,11Z,14Z)) (SMP0080080); Cardiolipin Biosynthesis CL(22:5(4Z,7Z,10Z,13Z,16Z)/18:0/22:5(7Z,10Z,13Z,16Z,19Z)/22:5(4Z,7Z,10Z,13Z,16Z)) (SMP0080081); Cardiolipin Biosynthesis CL(22:5(4Z,7Z,10Z,13Z,16Z)/18:0/22:5(7Z,10Z,13Z,16Z,19Z)/22:5(7Z,10Z,13Z,16Z,19Z)) (SMP0080082); Cardiolipin Biosynthesis CL(22:5(4Z,7Z,10Z,13Z,16Z)/18:0/22:5(7Z,10Z,13Z,16Z,19Z)/22:6(4Z,7Z,10Z,13Z,16Z,19Z)) (SMP0080083); Cardiolipin Biosynthesis CL(22:5(4Z,7Z,10Z,13Z,16Z)/18:0/22:6(4Z,7Z,10Z,13Z,16Z,19Z)/18:0) (SMP0080084); Cardiolipin Biosynthesis CL(22:5(4Z,7Z,10Z,13Z,16Z)/18:0/22:6(4Z,7Z,10Z,13Z,16Z,19Z)/22:5(4Z,7Z,10Z,13Z,16Z)) (SMP0080085); Cardiolipin Biosynthesis CL(22:5(4Z,7Z,10Z,13Z,16Z)/18:0/22:6(4Z,7Z,10Z,13Z,16Z,19Z)/22:5(7Z,10Z,13Z,16Z,19Z)) (SMP0080086); Cardiolipin Biosynthesis CL(22:5(4Z,7Z,10Z,13Z,16Z)/18:0/22:6(4Z,7Z,10Z,13Z,16Z,19Z)/22:6(4Z,7Z,10Z,13Z,16Z,19Z)) (SMP0080087); Cardiolipin Biosynthesis CL(22:5(4Z,7Z,10Z,13Z,16Z)/18:1(11Z)/22:5(4Z,7Z,10Z,13Z,16Z)/18:1(11Z)) (SMP0080088); Cardiolipin Biosynthesis CL(22:5(4Z,7Z,10Z,13Z,16Z)/18:1(11Z)/22:5(4Z,7Z,10Z,13Z,16Z)/18:1(9Z)) (SMP0080089); Cardiolipin Biosynthesis CL(22:5(4Z,7Z,10Z,13Z,16Z)/18:1(11Z)/22:5(4Z,7Z,10Z,13Z,16Z)/18:2(9Z,12Z)) (SMP0080090); Cardiolipin Biosynthesis CL(22:5(4Z,7Z,10Z,13Z,16Z)/18:1(11Z)/22:5(4Z,7Z,10Z,13Z,16Z)/20:4(5Z,8Z,11Z,14Z)) (SMP0080091); Cardiolipin Biosynthesis CL(22:5(4Z,7Z,10Z,13Z,16Z)/18:1(11Z)/22:5(4Z,7Z,10Z,13Z,16Z)/22:5(4Z,7Z,10Z,13Z,16Z)) (SMP0080092); Cardiolipin Biosynthesis CL(22:5(4Z,7Z,10Z,13Z,16Z)/18:1(11Z)/22:5(4Z,7Z,10Z,13Z,16Z)/22:5(7Z,10Z,13Z,16Z,19Z)) (SMP0080093); Cardiolipin Biosynthesis CL(22:5(4Z,7Z,10Z,13Z,16Z)/18:1(11Z)/22:5(4Z,7Z,10Z,13Z,16Z)/22:6(4Z,7Z,10Z,13Z,16Z,19Z)) (SMP0080094); Cardiolipin Biosynthesis CL(22:5(4Z,7Z,10Z,13Z,16Z)/18:1(11Z)/22:5(7Z,10Z,13Z,16Z,19Z)/16:0) (SMP0080095); Cardiolipin Biosynthesis CL(22:5(4Z,7Z,10Z,13Z,16Z)/18:1(11Z)/22:5(7Z,10Z,13Z,16Z,19Z)/16:1(9Z)) (SMP0080096); Cardiolipin Biosynthesis CL(22:5(4Z,7Z,10Z,13Z,16Z)/18:1(11Z)/22:5(7Z,10Z,13Z,16Z,19Z)/18:0) (SMP0080097); Cardiolipin Biosynthesis CL(22:5(4Z,7Z,10Z,13Z,16Z)/18:1(11Z)/22:5(7Z,10Z,13Z,16Z,19Z)/18:1(11Z)) (SMP0080098); Cardiolipin Biosynthesis CL(22:5(4Z,7Z,10Z,13Z,16Z)/18:1(11Z)/22:5(7Z,10Z,13Z,16Z,19Z)/18:1(9Z)) (SMP0080099); Cardiolipin Biosynthesis CL(22:5(4Z,7Z,10Z,13Z,16Z)/18:1(11Z)/22:5(7Z,10Z,13Z,16Z,19Z)/18:2(9Z,12Z)) (SMP0080100); Cardiolipin Biosynthesis CL(22:5(4Z,7Z,10Z,13Z,16Z)/18:1(11Z)/22:5(7Z,10Z,13Z,16Z,19Z)/20:4(5Z,8Z,11Z,14Z)) (SMP0080101); Cardiolipin Biosynthesis CL(22:5(4Z,7Z,10Z,13Z,16Z)/18:1(11Z)/22:5(7Z,10Z,13Z,16Z,19Z)/22:5(4Z,7Z,10Z,13Z,16Z)) (SMP0080102); Cardiolipin Biosynthesis CL(22:5(4Z,7Z,10Z,13Z,16Z)/18:1(11Z)/22:5(7Z,10Z,13Z,16Z,19Z)/22:5(7Z,10Z,13Z,16Z,19Z)) (SMP0080103); Cardiolipin Biosynthesis CL(22:5(4Z,7Z,10Z,13Z,16Z)/18:1(11Z)/22:5(7Z,10Z,13Z,16Z,19Z)/22:6(4Z,7Z,10Z,13Z,16Z,19Z)) (SMP0080104); Cardiolipin Biosynthesis CL(22:5(4Z,7Z,10Z,13Z,16Z)/18:1(11Z)/22:6(4Z,7Z,10Z,13Z,16Z,19Z)/18:1(11Z)) (SMP0080105); Cardiolipin Biosynthesis CL(22:5(4Z,7Z,10Z,13Z,16Z)/18:1(11Z)/22:6(4Z,7Z,10Z,13Z,16Z,19Z)/18:1(9Z)) (SMP0080106); Cardiolipin Biosynthesis CL(22:5(4Z,7Z,10Z,13Z,16Z)/18:1(11Z)/22:6(4Z,7Z,10Z,13Z,16Z,19Z)/22:5(4Z,7Z,10Z,13Z,16Z)) (SMP0080107); Cardiolipin Biosynthesis CL(22:5(4Z,7Z,10Z,13Z,16Z)/18:1(11Z)/22:6(4Z,7Z,10Z,13Z,16Z,19Z)/22:5(7Z,10Z,13Z,16Z,19Z)) (SMP0080108); Cardiolipin Biosynthesis CL(22:5(4Z,7Z,10Z,13Z,16Z)/18:1(11Z)/22:6(4Z,7Z,10Z,13Z,16Z,19Z)/22:6(4Z,7Z,10Z,13Z,16Z,19Z)) (SMP0080109); Cardiolipin Biosynthesis CL(22:5(4Z,7Z,10Z,13Z,16Z)/18:1(9Z)/22:5(4Z,7Z,10Z,13Z,16Z)/18:1(9Z)) (SMP0080110); Cardiolipin Biosynthesis CL(22:5(4Z,7Z,10Z,13Z,16Z)/18:1(9Z)/22:5(4Z,7Z,10Z,13Z,16Z)/18:2(9Z,12Z)) (SMP0080111); Cardiolipin Biosynthesis CL(22:5(4Z,7Z,10Z,13Z,16Z)/18:1(9Z)/22:5(4Z,7Z,10Z,13Z,16Z)/20:4(5Z,8Z,11Z,14Z)) (SMP0080112); Cardiolipin Biosynthesis CL(22:5(4Z,7Z,10Z,13Z,16Z)/18:1(9Z)/22:5(4Z,7Z,10Z,13Z,16Z)/22:5(4Z,7Z,10Z,13Z,16Z)) (SMP0080113); Cardiolipin Biosynthesis CL(22:5(4Z,7Z,10Z,13Z,16Z)/18:1(9Z)/22:5(4Z,7Z,10Z,13Z,16Z)/22:5(7Z,10Z,13Z,16Z,19Z)) (SMP0080114); Cardiolipin Biosynthesis CL(22:5(4Z,7Z,10Z,13Z,16Z)/18:1(9Z)/22:5(4Z,7Z,10Z,13Z,16Z)/22:6(4Z,7Z,10Z,13Z,16Z,19Z)) (SMP0080115); Cardiolipin Biosynthesis CL(22:5(4Z,7Z,10Z,13Z,16Z)/18:1(9Z)/22:5(7Z,10Z,13Z,16Z,19Z)/16:0) (SMP0080116); Cardiolipin Biosynthesis CL(22:5(4Z,7Z,10Z,13Z,16Z)/18:1(9Z)/22:5(7Z,10Z,13Z,16Z,19Z)/16:1(9Z)) (SMP0080117); Cardiolipin Biosynthesis CL(22:5(4Z,7Z,10Z,13Z,16Z)/18:1(9Z)/22:5(7Z,10Z,13Z,16Z,19Z)/18:0) (SMP0080118); Cardiolipin Biosynthesis CL(22:5(4Z,7Z,10Z,13Z,16Z)/18:1(9Z)/22:5(7Z,10Z,13Z,16Z,19Z)/18:1(11Z)) (SMP0080119); Cardiolipin Biosynthesis CL(22:5(4Z,7Z,10Z,13Z,16Z)/18:1(9Z)/22:5(7Z,10Z,13Z,16Z,19Z)/18:1(9Z)) (SMP0080120); Cardiolipin Biosynthesis CL(22:5(4Z,7Z,10Z,13Z,16Z)/18:1(9Z)/22:5(7Z,10Z,13Z,16Z,19Z)/18:2(9Z,12Z)) (SMP0080121); Cardiolipin Biosynthesis CL(22:5(4Z,7Z,10Z,13Z,16Z)/18:1(9Z)/22:5(7Z,10Z,13Z,16Z,19Z)/20:4(5Z,8Z,11Z,14Z)) (SMP0080122); Cardiolipin Biosynthesis CL(22:5(4Z,7Z,10Z,13Z,16Z)/18:1(9Z)/22:5(7Z,10Z,13Z,16Z,19Z)/22:5(4Z,7Z,10Z,13Z,16Z)) (SMP0080123); Cardiolipin Biosynthesis CL(22:5(4Z,7Z,10Z,13Z,16Z)/18:1(9Z)/22:5(7Z,10Z,13Z,16Z,19Z)/22:5(7Z,10Z,13Z,16Z,19Z)) (SMP0080124); Cardiolipin Biosynthesis CL(22:5(4Z,7Z,10Z,13Z,16Z)/18:1(9Z)/22:5(7Z,10Z,13Z,16Z,19Z)/22:6(4Z,7Z,10Z,13Z,16Z,19Z)) (SMP0080125); Cardiolipin Biosynthesis CL(22:5(4Z,7Z,10Z,13Z,16Z)/18:1(9Z)/22:6(4Z,7Z,10Z,13Z,16Z,19Z)/18:1(11Z)) (SMP0080126); Cardiolipin Biosynthesis CL(22:5(4Z,7Z,10Z,13Z,16Z)/18:1(9Z)/22:6(4Z,7Z,10Z,13Z,16Z,19Z)/18:1(9Z)) (SMP0080127); Cardiolipin Biosynthesis CL(22:5(4Z,7Z,10Z,13Z,16Z)/18:1(9Z)/22:6(4Z,7Z,10Z,13Z,16Z,19Z)/22:5(4Z,7Z,10Z,13Z,16Z)) (SMP0080128); Cardiolipin Biosynthesis CL(22:5(4Z,7Z,10Z,13Z,16Z)/18:1(9Z)/22:6(4Z,7Z,10Z,13Z,16Z,19Z)/22:5(7Z,10Z,13Z,16Z,19Z)) (SMP0080129); Cardiolipin Biosynthesis CL(22:5(4Z,7Z,10Z,13Z,16Z)/18:1(9Z)/22:6(4Z,7Z,10Z,13Z,16Z,19Z)/22:6(4Z,7Z,10Z,13Z,16Z,19Z)) (SMP0080130); Cardiolipin Biosynthesis CL(22:5(4Z,7Z,10Z,13Z,16Z)/18:2(9Z,12Z)/18:2(9Z,12Z)/18:1(11Z)) (SMP0080131); Cardiolipin Biosynthesis CL(22:5(4Z,7Z,10Z,13Z,16Z)/18:2(9Z,12Z)/18:2(9Z,12Z)/18:1(9Z)) (SMP0080132); Cardiolipin Biosynthesis CL(22:5(4Z,7Z,10Z,13Z,16Z)/18:2(9Z,12Z)/22:5(4Z,7Z,10Z,13Z,16Z)/18:2(9Z,12Z)) (SMP0080133); Cardiolipin Biosynthesis CL(22:5(4Z,7Z,10Z,13Z,16Z)/18:2(9Z,12Z)/22:5(4Z,7Z,10Z,13Z,16Z)/20:4(5Z,8Z,11Z,14Z)) (SMP0080134); Cardiolipin Biosynthesis CL(22:5(4Z,7Z,10Z,13Z,16Z)/18:2(9Z,12Z)/22:5(4Z,7Z,10Z,13Z,16Z)/22:5(4Z,7Z,10Z,13Z,16Z)) (SMP0080135); Cardiolipin Biosynthesis CL(22:5(4Z,7Z,10Z,13Z,16Z)/18:2(9Z,12Z)/22:5(4Z,7Z,10Z,13Z,16Z)/22:5(7Z,10Z,13Z,16Z,19Z)) (SMP0080136); Cardiolipin Biosynthesis CL(22:5(4Z,7Z,10Z,13Z,16Z)/18:2(9Z,12Z)/22:5(4Z,7Z,10Z,13Z,16Z)/22:6(4Z,7Z,10Z,13Z,16Z,19Z)) (SMP0080137); Cardiolipin Biosynthesis CL(22:5(4Z,7Z,10Z,13Z,16Z)/18:2(9Z,12Z)/22:5(7Z,10Z,13Z,16Z,19Z)/16:0) (SMP0080138); Cardiolipin Biosynthesis CL(22:5(4Z,7Z,10Z,13Z,16Z)/18:2(9Z,12Z)/22:5(7Z,10Z,13Z,16Z,19Z)/16:1(9Z)) (SMP0080139); Cardiolipin Biosynthesis CL(22:5(4Z,7Z,10Z,13Z,16Z)/18:2(9Z,12Z)/22:5(7Z,10Z,13Z,16Z,19Z)/18:0) (SMP0080140); Cardiolipin Biosynthesis CL(22:5(4Z,7Z,10Z,13Z,16Z)/18:2(9Z,12Z)/22:5(7Z,10Z,13Z,16Z,19Z)/18:1(11Z)) (SMP0080141); Cardiolipin Biosynthesis CL(22:5(4Z,7Z,10Z,13Z,16Z)/18:2(9Z,12Z)/22:5(7Z,10Z,13Z,16Z,19Z)/18:1(9Z)) (SMP0080142); Cardiolipin Biosynthesis CL(22:5(4Z,7Z,10Z,13Z,16Z)/18:2(9Z,12Z)/22:5(7Z,10Z,13Z,16Z,19Z)/18:2(9Z,12Z)) (SMP0080143); Cardiolipin Biosynthesis CL(22:5(4Z,7Z,10Z,13Z,16Z)/18:2(9Z,12Z)/22:5(7Z,10Z,13Z,16Z,19Z)/20:4(5Z,8Z,11Z,14Z)) (SMP0080144); Cardiolipin Biosynthesis CL(22:5(4Z,7Z,10Z,13Z,16Z)/18:2(9Z,12Z)/22:5(7Z,10Z,13Z,16Z,19Z)/22:5(4Z,7Z,10Z,13Z,16Z)) (SMP0080145); Cardiolipin Biosynthesis CL(22:5(4Z,7Z,10Z,13Z,16Z)/18:2(9Z,12Z)/22:5(7Z,10Z,13Z,16Z,19Z)/22:5(7Z,10Z,13Z,16Z,19Z)) (SMP0080146); Cardiolipin Biosynthesis CL(22:5(4Z,7Z,10Z,13Z,16Z)/18:2(9Z,12Z)/22:5(7Z,10Z,13Z,16Z,19Z)/22:6(4Z,7Z,10Z,13Z,16Z,19Z)) (SMP0080147); Cardiolipin Biosynthesis CL(22:5(4Z,7Z,10Z,13Z,16Z)/18:2(9Z,12Z)/22:6(4Z,7Z,10Z,13Z,16Z,19Z)/18:2(9Z,12Z)) (SMP0080148); Cardiolipin Biosynthesis CL(22:5(4Z,7Z,10Z,13Z,16Z)/18:2(9Z,12Z)/22:6(4Z,7Z,10Z,13Z,16Z,19Z)/22:5(4Z,7Z,10Z,13Z,16Z)) (SMP0080149); Cardiolipin Biosynthesis CL(22:5(4Z,7Z,10Z,13Z,16Z)/18:2(9Z,12Z)/22:6(4Z,7Z,10Z,13Z,16Z,19Z)/22:5(7Z,10Z,13Z,16Z,19Z)) (SMP0080150); Cardiolipin Biosynthesis CL(22:5(4Z,7Z,10Z,13Z,16Z)/18:2(9Z,12Z)/22:6(4Z,7Z,10Z,13Z,16Z,19Z)/22:6(4Z,7Z,10Z,13Z,16Z,19Z)) (SMP0080151); Cardiolipin Biosynthesis CL(22:5(4Z,7Z,10Z,13Z,16Z)/20:4(5Z,8Z,11Z,14Z)/22:5(4Z,7Z,10Z,13Z,16Z)/20:4(5Z,8Z,11Z,14Z)) (SMP0080152); Cardiolipin Biosynthesis CL(22:5(4Z,7Z,10Z,13Z,16Z)/20:4(5Z,8Z,11Z,14Z)/22:5(4Z,7Z,10Z,13Z,16Z)/22:5(4Z,7Z,10Z,13Z,16Z)) (SMP0080153); Cardiolipin Biosynthesis CL(22:5(4Z,7Z,10Z,13Z,16Z)/20:4(5Z,8Z,11Z,14Z)/22:5(4Z,7Z,10Z,13Z,16Z)/22:5(7Z,10Z,13Z,16Z,19Z)) (SMP0080154); Cardiolipin Biosynthesis CL(22:5(4Z,7Z,10Z,13Z,16Z)/20:4(5Z,8Z,11Z,14Z)/22:5(4Z,7Z,10Z,13Z,16Z)/22:6(4Z,7Z,10Z,13Z,16Z,19Z)) (SMP0080155); Cardiolipin Biosynthesis CL(22:5(4Z,7Z,10Z,13Z,16Z)/20:4(5Z,8Z,11Z,14Z)/22:5(7Z,10Z,13Z,16Z,19Z)/16:0) (SMP0080156); Cardiolipin Biosynthesis CL(22:5(4Z,7Z,10Z,13Z,16Z)/20:4(5Z,8Z,11Z,14Z)/22:5(7Z,10Z,13Z,16Z,19Z)/16:1(9Z)) (SMP0080157); Cardiolipin Biosynthesis CL(22:5(4Z,7Z,10Z,13Z,16Z)/20:4(5Z,8Z,11Z,14Z)/22:5(7Z,10Z,13Z,16Z,19Z)/18:0) (SMP0080158); Cardiolipin Biosynthesis CL(22:5(4Z,7Z,10Z,13Z,16Z)/20:4(5Z,8Z,11Z,14Z)/22:5(7Z,10Z,13Z,16Z,19Z)/18:1(11Z)) (SMP0080159); Cardiolipin Biosynthesis CL(22:5(4Z,7Z,10Z,13Z,16Z)/20:4(5Z,8Z,11Z,14Z)/22:5(7Z,10Z,13Z,16Z,19Z)/18:1(9Z)) (SMP0080160); Cardiolipin Biosynthesis CL(22:5(4Z,7Z,10Z,13Z,16Z)/20:4(5Z,8Z,11Z,14Z)/22:5(7Z,10Z,13Z,16Z,19Z)/18:2(9Z,12Z)) (SMP0080161); Cardiolipin Biosynthesis CL(22:5(4Z,7Z,10Z,13Z,16Z)/20:4(5Z,8Z,11Z,14Z)/22:5(7Z,10Z,13Z,16Z,19Z)/20:4(5Z,8Z,11Z,14Z)) (SMP0080162); Cardiolipin Biosynthesis CL(22:5(4Z,7Z,10Z,13Z,16Z)/20:4(5Z,8Z,11Z,14Z)/22:5(7Z,10Z,13Z,16Z,19Z)/22:5(4Z,7Z,10Z,13Z,16Z)) (SMP0080163); Cardiolipin Biosynthesis CL(22:5(4Z,7Z,10Z,13Z,16Z)/20:4(5Z,8Z,11Z,14Z)/22:5(7Z,10Z,13Z,16Z,19Z)/22:5(7Z,10Z,13Z,16Z,19Z)) (SMP0080164); Cardiolipin Biosynthesis CL(22:5(4Z,7Z,10Z,13Z,16Z)/20:4(5Z,8Z,11Z,14Z)/22:5(7Z,10Z,13Z,16Z,19Z)/22:6(4Z,7Z,10Z,13Z,16Z,19Z)) (SMP0080165); Cardiolipin Biosynthesis CL(22:5(4Z,7Z,10Z,13Z,16Z)/20:4(5Z,8Z,11Z,14Z)/22:6(4Z,7Z,10Z,13Z,16Z,19Z)/20:4(5Z,8Z,11Z,14Z)) (SMP0080166); Cardiolipin Biosynthesis CL(22:5(4Z,7Z,10Z,13Z,16Z)/20:4(5Z,8Z,11Z,14Z)/22:6(4Z,7Z,10Z,13Z,16Z,19Z)/22:5(4Z,7Z,10Z,13Z,16Z)) (SMP0080167); Cardiolipin Biosynthesis CL(22:5(4Z,7Z,10Z,13Z,16Z)/20:4(5Z,8Z,11Z,14Z)/22:6(4Z,7Z,10Z,13Z,16Z,19Z)/22:5(7Z,10Z,13Z,16Z,19Z)) (SMP0080168); Cardiolipin Biosynthesis CL(22:5(4Z,7Z,10Z,13Z,16Z)/20:4(5Z,8Z,11Z,14Z)/22:6(4Z,7Z,10Z,13Z,16Z,19Z)/22:6(4Z,7Z,10Z,13Z,16Z,19Z)) (SMP0080169); Cardiolipin Biosynthesis CL(22:5(4Z,7Z,10Z,13Z,16Z)/22:5(4Z,7Z,10Z,13Z,16Z)/22:5(4Z,7Z,10Z,13Z,16Z)/22:5(4Z,7Z,10Z,13Z,16Z)) (SMP0080170); Cardiolipin Biosynthesis CL(22:5(4Z,7Z,10Z,13Z,16Z)/22:5(4Z,7Z,10Z,13Z,16Z)/22:5(4Z,7Z,10Z,13Z,16Z)/22:5(7Z,10Z,13Z,16Z,19Z)) (SMP0080171); Cardiolipin Biosynthesis CL(22:5(4Z,7Z,10Z,13Z,16Z)/22:5(4Z,7Z,10Z,13Z,16Z)/22:5(4Z,7Z,10Z,13Z,16Z)/22:6(4Z,7Z,10Z,13Z,16Z,19Z)) (SMP0080172); Cardiolipin Biosynthesis CL(22:5(4Z,7Z,10Z,13Z,16Z)/22:5(4Z,7Z,10Z,13Z,16Z)/22:5(7Z,10Z,13Z,16Z,19Z)/16:0) (SMP0080173); Cardiolipin Biosynthesis CL(22:5(4Z,7Z,10Z,13Z,16Z)/22:5(4Z,7Z,10Z,13Z,16Z)/22:5(7Z,10Z,13Z,16Z,19Z)/16:1(9Z)) (SMP0080174); Cardiolipin Biosynthesis CL(22:5(4Z,7Z,10Z,13Z,16Z)/22:5(4Z,7Z,10Z,13Z,16Z)/22:5(7Z,10Z,13Z,16Z,19Z)/18:0) (SMP0080175); Cardiolipin Biosynthesis CL(22:5(4Z,7Z,10Z,13Z,16Z)/22:5(4Z,7Z,10Z,13Z,16Z)/22:5(7Z,10Z,13Z,16Z,19Z)/18:1(11Z)) (SMP0080176); Cardiolipin Biosynthesis CL(22:5(4Z,7Z,10Z,13Z,16Z)/22:5(4Z,7Z,10Z,13Z,16Z)/22:5(7Z,10Z,13Z,16Z,19Z)/18:1(9Z)) (SMP0080177); Cardiolipin Biosynthesis CL(22:5(4Z,7Z,10Z,13Z,16Z)/22:5(4Z,7Z,10Z,13Z,16Z)/22:5(7Z,10Z,13Z,16Z,19Z)/18:2(9Z,12Z)) (SMP0080178); Cardiolipin Biosynthesis CL(22:5(4Z,7Z,10Z,13Z,16Z)/22:5(4Z,7Z,10Z,13Z,16Z)/22:5(7Z,10Z,13Z,16Z,19Z)/20:4(5Z,8Z,11Z,14Z)) (SMP0080179); Cardiolipin Biosynthesis CL(22:5(4Z,7Z,10Z,13Z,16Z)/22:5(4Z,7Z,10Z,13Z,16Z)/22:5(7Z,10Z,13Z,16Z,19Z)/22:5(4Z,7Z,10Z,13Z,16Z)) (SMP0080180); Cardiolipin Biosynthesis CL(22:5(4Z,7Z,10Z,13Z,16Z)/22:5(4Z,7Z,10Z,13Z,16Z)/22:5(7Z,10Z,13Z,16Z,19Z)/22:5(7Z,10Z,13Z,16Z,19Z)) (SMP0080181); Cardiolipin Biosynthesis CL(22:5(4Z,7Z,10Z,13Z,16Z)/22:5(4Z,7Z,10Z,13Z,16Z)/22:5(7Z,10Z,13Z,16Z,19Z)/22:6(4Z,7Z,10Z,13Z,16Z,19Z)) (SMP0080182); Cardiolipin Biosynthesis CL(22:5(4Z,7Z,10Z,13Z,16Z)/22:5(4Z,7Z,10Z,13Z,16Z)/22:6(4Z,7Z,10Z,13Z,16Z,19Z)/16:0) (SMP0080183); Cardiolipin Biosynthesis CL(22:5(4Z,7Z,10Z,13Z,16Z)/22:5(4Z,7Z,10Z,13Z,16Z)/22:6(4Z,7Z,10Z,13Z,16Z,19Z)/16:1(9Z)) (SMP0080184); Cardiolipin Biosynthesis CL(22:5(4Z,7Z,10Z,13Z,16Z)/22:5(4Z,7Z,10Z,13Z,16Z)/22:6(4Z,7Z,10Z,13Z,16Z,19Z)/18:0) (SMP0080185); Cardiolipin Biosynthesis CL(22:5(4Z,7Z,10Z,13Z,16Z)/22:5(4Z,7Z,10Z,13Z,16Z)/22:6(4Z,7Z,10Z,13Z,16Z,19Z)/18:1(11Z)) (SMP0080186); Cardiolipin Biosynthesis CL(22:5(4Z,7Z,10Z,13Z,16Z)/22:5(4Z,7Z,10Z,13Z,16Z)/22:6(4Z,7Z,10Z,13Z,16Z,19Z)/18:1(9Z)) (SMP0080187); Cardiolipin Biosynthesis CL(22:5(4Z,7Z,10Z,13Z,16Z)/22:5(4Z,7Z,10Z,13Z,16Z)/22:6(4Z,7Z,10Z,13Z,16Z,19Z)/18:2(9Z,12Z)) (SMP0080188); Cardiolipin Biosynthesis CL(22:5(4Z,7Z,10Z,13Z,16Z)/22:5(4Z,7Z,10Z,13Z,16Z)/22:6(4Z,7Z,10Z,13Z,16Z,19Z)/20:4(5Z,8Z,11Z,14Z)) (SMP0080189); Cardiolipin Biosynthesis CL(22:5(4Z,7Z,10Z,13Z,16Z)/22:5(4Z,7Z,10Z,13Z,16Z)/22:6(4Z,7Z,10Z,13Z,16Z,19Z)/22:5(4Z,7Z,10Z,13Z,16Z)) (SMP0080190); Cardiolipin Biosynthesis CL(22:5(4Z,7Z,10Z,13Z,16Z)/22:5(4Z,7Z,10Z,13Z,16Z)/22:6(4Z,7Z,10Z,13Z,16Z,19Z)/22:5(7Z,10Z,13Z,16Z,19Z)) (SMP0080191); Cardiolipin Biosynthesis CL(22:5(4Z,7Z,10Z,13Z,16Z)/22:5(4Z,7Z,10Z,13Z,16Z)/22:6(4Z,7Z,10Z,13Z,16Z,19Z)/22:6(4Z,7Z,10Z,13Z,16Z,19Z)) (SMP0080192); Cardiolipin Biosynthesis CL(22:5(4Z,7Z,10Z,13Z,16Z)/22:5(7Z,10Z,13Z,16Z,19Z)/22:5(4Z,7Z,10Z,13Z,16Z)/22:5(7Z,10Z,13Z,16Z,19Z)) (SMP0080193); Cardiolipin Biosynthesis CL(22:5(4Z,7Z,10Z,13Z,16Z)/22:5(7Z,10Z,13Z,16Z,19Z)/22:5(4Z,7Z,10Z,13Z,16Z)/22:6(4Z,7Z,10Z,13Z,16Z,19Z)) (SMP0080194); Cardiolipin Biosynthesis CL(22:5(4Z,7Z,10Z,13Z,16Z)/22:5(7Z,10Z,13Z,16Z,19Z)/22:5(7Z,10Z,13Z,16Z,19Z)/16:0) (SMP0080195); Cardiolipin Biosynthesis CL(22:5(4Z,7Z,10Z,13Z,16Z)/22:5(7Z,10Z,13Z,16Z,19Z)/22:5(7Z,10Z,13Z,16Z,19Z)/16:1(9Z)) (SMP0080196); Cardiolipin Biosynthesis CL(22:5(4Z,7Z,10Z,13Z,16Z)/22:5(7Z,10Z,13Z,16Z,19Z)/22:5(7Z,10Z,13Z,16Z,19Z)/18:0) (SMP0080197); Cardiolipin Biosynthesis CL(22:5(4Z,7Z,10Z,13Z,16Z)/22:5(7Z,10Z,13Z,16Z,19Z)/22:5(7Z,10Z,13Z,16Z,19Z)/18:1(11Z)) (SMP0080198); Cardiolipin Biosynthesis CL(22:5(4Z,7Z,10Z,13Z,16Z)/22:5(7Z,10Z,13Z,16Z,19Z)/22:5(7Z,10Z,13Z,16Z,19Z)/18:1(9Z)) (SMP0080199); Cardiolipin Biosynthesis CL(22:5(4Z,7Z,10Z,13Z,16Z)/22:5(7Z,10Z,13Z,16Z,19Z)/22:5(7Z,10Z,13Z,16Z,19Z)/18:2(9Z,12Z)) (SMP0080200); Cardiolipin Biosynthesis CL(22:5(4Z,7Z,10Z,13Z,16Z)/22:5(7Z,10Z,13Z,16Z,19Z)/22:5(7Z,10Z,13Z,16Z,19Z)/20:4(5Z,8Z,11Z,14Z)) (SMP0080201); Cardiolipin Biosynthesis CL(22:5(4Z,7Z,10Z,13Z,16Z)/22:5(7Z,10Z,13Z,16Z,19Z)/22:5(7Z,10Z,13Z,16Z,19Z)/22:5(4Z,7Z,10Z,13Z,16Z)) (SMP0080202); Cardiolipin Biosynthesis CL(22:5(4Z,7Z,10Z,13Z,16Z)/22:5(7Z,10Z,13Z,16Z,19Z)/22:5(7Z,10Z,13Z,16Z,19Z)/22:5(7Z,10Z,13Z,16Z,19Z)) (SMP0080203); Cardiolipin Biosynthesis CL(22:5(4Z,7Z,10Z,13Z,16Z)/22:5(7Z,10Z,13Z,16Z,19Z)/22:5(7Z,10Z,13Z,16Z,19Z)/22:6(4Z,7Z,10Z,13Z,16Z,19Z)) (SMP0080204); Cardiolipin Biosynthesis CL(22:5(4Z,7Z,10Z,13Z,16Z)/22:5(7Z,10Z,13Z,16Z,19Z)/22:6(4Z,7Z,10Z,13Z,16Z,19Z)/16:0) (SMP0080205); Cardiolipin Biosynthesis CL(22:5(4Z,7Z,10Z,13Z,16Z)/22:5(7Z,10Z,13Z,16Z,19Z)/22:6(4Z,7Z,10Z,13Z,16Z,19Z)/16:1(9Z)) (SMP0080206); Cardiolipin Biosynthesis CL(22:5(4Z,7Z,10Z,13Z,16Z)/22:5(7Z,10Z,13Z,16Z,19Z)/22:6(4Z,7Z,10Z,13Z,16Z,19Z)/18:0) (SMP0080207); Cardiolipin Biosynthesis CL(22:5(4Z,7Z,10Z,13Z,16Z)/22:5(7Z,10Z,13Z,16Z,19Z)/22:6(4Z,7Z,10Z,13Z,16Z,19Z)/18:1(11Z)) (SMP0080208); Cardiolipin Biosynthesis CL(22:5(4Z,7Z,10Z,13Z,16Z)/22:5(7Z,10Z,13Z,16Z,19Z)/22:6(4Z,7Z,10Z,13Z,16Z,19Z)/18:1(9Z)) (SMP0080209); Cardiolipin Biosynthesis CL(22:5(4Z,7Z,10Z,13Z,16Z)/22:5(7Z,10Z,13Z,16Z,19Z)/22:6(4Z,7Z,10Z,13Z,16Z,19Z)/18:2(9Z,12Z)) (SMP0080210); Cardiolipin Biosynthesis CL(22:5(4Z,7Z,10Z,13Z,16Z)/22:5(7Z,10Z,13Z,16Z,19Z)/22:6(4Z,7Z,10Z,13Z,16Z,19Z)/20:4(5Z,8Z,11Z,14Z)) (SMP0080211); Cardiolipin Biosynthesis CL(22:5(4Z,7Z,10Z,13Z,16Z)/22:5(7Z,10Z,13Z,16Z,19Z)/22:6(4Z,7Z,10Z,13Z,16Z,19Z)/22:5(4Z,7Z,10Z,13Z,16Z)) (SMP0080212); Cardiolipin Biosynthesis CL(22:5(4Z,7Z,10Z,13Z,16Z)/22:5(7Z,10Z,13Z,16Z,19Z)/22:6(4Z,7Z,10Z,13Z,16Z,19Z)/22:5(7Z,10Z,13Z,16Z,19Z)) (SMP0080213); Cardiolipin Biosynthesis CL(22:5(4Z,7Z,10Z,13Z,16Z)/22:5(7Z,10Z,13Z,16Z,19Z)/22:6(4Z,7Z,10Z,13Z,16Z,19Z)/22:6(4Z,7Z,10Z,13Z,16Z,19Z)) (SMP0080214); Cardiolipin Biosynthesis CL(22:5(4Z,7Z,10Z,13Z,16Z)/22:6(4Z,7Z,10Z,13Z,16Z,19Z)/22:5(4Z,7Z,10Z,13Z,16Z)/22:6(4Z,7Z,10Z,13Z,16Z,19Z)) (SMP0080215); Cardiolipin Biosynthesis CL(22:5(4Z,7Z,10Z,13Z,16Z)/22:6(4Z,7Z,10Z,13Z,16Z,19Z)/22:5(7Z,10Z,13Z,16Z,19Z)/16:0) (SMP0080216); Cardiolipin Biosynthesis CL(22:5(4Z,7Z,10Z,13Z,16Z)/22:6(4Z,7Z,10Z,13Z,16Z,19Z)/22:5(7Z,10Z,13Z,16Z,19Z)/16:1(9Z)) (SMP0080217); Cardiolipin Biosynthesis CL(22:5(4Z,7Z,10Z,13Z,16Z)/22:6(4Z,7Z,10Z,13Z,16Z,19Z)/22:5(7Z,10Z,13Z,16Z,19Z)/18:0) (SMP0080218); Cardiolipin Biosynthesis CL(22:5(4Z,7Z,10Z,13Z,16Z)/22:6(4Z,7Z,10Z,13Z,16Z,19Z)/22:5(7Z,10Z,13Z,16Z,19Z)/18:1(11Z)) (SMP0080219); Cardiolipin Biosynthesis CL(22:5(4Z,7Z,10Z,13Z,16Z)/22:6(4Z,7Z,10Z,13Z,16Z,19Z)/22:5(7Z,10Z,13Z,16Z,19Z)/18:1(9Z)) (SMP0080220); Cardiolipin Biosynthesis CL(22:5(4Z,7Z,10Z,13Z,16Z)/22:6(4Z,7Z,10Z,13Z,16Z,19Z)/22:5(7Z,10Z,13Z,16Z,19Z)/18:2(9Z,12Z)) (SMP0080221); Cardiolipin Biosynthesis CL(22:5(4Z,7Z,10Z,13Z,16Z)/22:6(4Z,7Z,10Z,13Z,16Z,19Z)/22:5(7Z,10Z,13Z,16Z,19Z)/20:4(5Z,8Z,11Z,14Z)) (SMP0080222); Cardiolipin Biosynthesis CL(22:5(4Z,7Z,10Z,13Z,16Z)/22:6(4Z,7Z,10Z,13Z,16Z,19Z)/22:5(7Z,10Z,13Z,16Z,19Z)/22:5(4Z,7Z,10Z,13Z,16Z)) (SMP0080223); Cardiolipin Biosynthesis CL(22:5(4Z,7Z,10Z,13Z,16Z)/22:6(4Z,7Z,10Z,13Z,16Z,19Z)/22:5(7Z,10Z,13Z,16Z,19Z)/22:5(7Z,10Z,13Z,16Z,19Z)) (SMP0080224); Cardiolipin Biosynthesis CL(22:5(4Z,7Z,10Z,13Z,16Z)/22:6(4Z,7Z,10Z,13Z,16Z,19Z)/22:5(7Z,10Z,13Z,16Z,19Z)/22:6(4Z,7Z,10Z,13Z,16Z,19Z)) (SMP0080225); Cardiolipin Biosynthesis CL(22:5(4Z,7Z,10Z,13Z,16Z)/22:6(4Z,7Z,10Z,13Z,16Z,19Z)/22:6(4Z,7Z,10Z,13Z,16Z,19Z)/16:0) (SMP0080226); Cardiolipin Biosynthesis CL(22:5(4Z,7Z,10Z,13Z,16Z)/22:6(4Z,7Z,10Z,13Z,16Z,19Z)/22:6(4Z,7Z,10Z,13Z,16Z,19Z)/16:1(9Z)) (SMP0080227); Cardiolipin Biosynthesis CL(22:5(4Z,7Z,10Z,13Z,16Z)/22:6(4Z,7Z,10Z,13Z,16Z,19Z)/22:6(4Z,7Z,10Z,13Z,16Z,19Z)/18:0) (SMP0080228); Cardiolipin Biosynthesis CL(22:5(4Z,7Z,10Z,13Z,16Z)/22:6(4Z,7Z,10Z,13Z,16Z,19Z)/22:6(4Z,7Z,10Z,13Z,16Z,19Z)/18:1(11Z)) (SMP0080229); Cardiolipin Biosynthesis CL(22:5(4Z,7Z,10Z,13Z,16Z)/22:6(4Z,7Z,10Z,13Z,16Z,19Z)/22:6(4Z,7Z,10Z,13Z,16Z,19Z)/18:1(9Z)) (SMP0080230); Cardiolipin Biosynthesis CL(22:5(4Z,7Z,10Z,13Z,16Z)/22:6(4Z,7Z,10Z,13Z,16Z,19Z)/22:6(4Z,7Z,10Z,13Z,16Z,19Z)/18:2(9Z,12Z)) (SMP0080231)